HNF1B (HNF1 homeobox B)
Signalling relations curated in SPIKE. Organism: Homo sapiens.

- Downstream: HNF1B regulates (effect not stated) SPP1 by transcription regulation [Senkel 2005, PMID 16297991]
- Downstream: HNF1B regulates (effect not stated) SOAT2 by transcription regulation [Pramfalk 2005, PMID 15961790]
- Downstream: HNF1B regulates (effect not stated) DPP4 by transcription regulation [Gu 2006, PMID 16781669] [Erickson 1999, PMID 9931303]
- Downstream: HNF1B regulates (effect not stated) NNMT by transcription regulation [Xu 2005, PMID 15486044]
- Downstream: HNF1B regulates (effect not stated) ACAT2 by transcription regulation [Pramfalk 2005, PMID 15961790]
- Downstream: HNF1B regulates (effect not stated) ACE2 by transcription regulation [Senkel 2005, PMID 16297991]
- Downstream: HNF1B regulates (effect not stated) CLTRN by transcription regulation [Zhang 2007, PMID 17476336]
- Downstream: HNF1B regulates (effect not stated) SLC22A6 by transcription regulation [Saji 2008, PMID 18029548]
- Downstream: HNF1B regulates (effect not stated) SULF1 by transcription regulation [Liu 2009, PMID 19487294]
- Downstream: HNF1B regulates (effect not stated) SLC22A8 by transcription regulation [Kikuchi 2006, PMID 16793932]
- Interacts with: PCBD1 [PMID 1465414, 8444860, 18418350]; CREB1 [PMID 9671480]; HNF1A [PMID 2044952]; ZFP36L1 [PMID 18418350]; HDAC1 [PMID 15509593]; E4F1 [PMID 18418350]; KAT2B [PMID 15509593]; HADH [PMID 18418350]; ATF1 [PMID 9671480]; TRIM26 [PMID 18418350]; CREBBP [PMID 15509593]